Organism: Homo sapiens

Steps in order:

1. PKCdelta phosphorylates HuR
Protein kinase C delta (PKCdelta) phosphorylates HuR (ELAVL1) at serine 221 and serine 318.
Equation: ELAVL1 + 2 ATP => 2 ADP + p-S221,S318-ELAVL1
Takes place in: nucleoplasm
Enzyme or catalyst: PRKCD(1-676), diacylglycerol-dependent, calcium-independent serine/threonine kinase activity (EC 2.7.11.13)
Where:
  p-S221,S318-ELAVL1: with O-phospho-L-serine at 221, O-phospho-L-serine at 318
References, PMID: 18285462
Next: step 2

2. p-S318,221-HuR binds mRNA
HuR phosphorylated on ser221 and ser318 binds AU-rich regions of mRNAs. Phosphorylation on ser318 appears to affect RNA binding and phosphorylation of ser221 affects nucleocytoplasmic shuttling.
Equation: mRNA Transcript Targeted by HuR Phosphorylated on Ser221 and Ser318 + p-S221,S318-ELAVL1 => HuR with phosphoserine221 and phosphoserine318:mRNA Complex
Takes place in: nucleoplasm
Where:
  HuR with phosphoserine221 and phosphoserine318:mRNA Complex = complex of mRNA Transcript Targeted by HuR Phosphorylated on Ser221 and Ser318, p-S221,S318-ELAVL1
References, PMID: 18285462, 20086103
Next: step 6

3. PKCalpha phosphorylates HuR
Protein kinase C alpha (PKCalpha) phosphorylates HuR (ELAVL1) on serine221 and serine 158.
Equation: ELAVL1 + 2 ATP => 2 ADP + p-S158,S221-ELAVL1
Takes place in: nucleoplasm
Enzyme or catalyst: PRKCA, calcium,diacylglycerol-dependent serine/threonine kinase activity (EC 2.7.11.13)
Where:
  p-S158,S221-ELAVL1: with O-phospho-L-serine at 158, O-phospho-L-serine at 221
References, PMID: 17392515
Next: step 4

4. p-S158,221-HuR binds mRNA
HuR (ELAV1) phosphorylated on serine221 and serine158 binds COX-2 mRNA in the nucleus. The phosphorylation of serine 158 appears to affect RNA-binding while phosphorylation on serine 221 affects nucleocytoplasmic shuffling.
Equation: mRNA Transcript Targeted by HuR Phosphorylated on Ser158 and Ser318. + p-S158,S221-ELAVL1 => HuR with phosphoserine221 and phosphoserine158:mRNA Complex
Takes place in: nucleoplasm
Where:
  HuR with phosphoserine221 and phosphoserine158:mRNA Complex = complex of mRNA Transcript Targeted by HuR Phosphorylated on Ser158 and Ser318., p-S158,S221-ELAVL1
References, PMID: 17392515
Next: step 6

5. HuR binds mRNAs in the nucleus
HuR binds AU-rich elements of mRNAs. Bound HuR can form oligomers on longer AU-rich elements. Phosphorylated HuR binds mRNA more tightly than unphosphorylated HuR does.
Equation: mRNA Transcript Targeted by HuR with Unknown Phosphorylation + ELAVL1 => HuR with Unknown Phosphorylation: mRNA Complex
Takes place in: nucleoplasm
Where:
  HuR with Unknown Phosphorylation: mRNA Complex = complex of mRNA Transcript Targeted by HuR with Unknown Phosphorylation, ELAVL1
References, PMID: 14981256, 16484227, 17517897, 11834731, 11018049
Next: step 6

6. HuR binds the CRM1 nuclear export machinery
HuR interacts with SETalpha (Template activating factor 1), SETbeta (CAN/Nup214), APRIL, pp32, and the nuclear export factor CRM1.
Equation: p-T243-TNFSF13 + XPO1 + ANP32A + NUP214 + HuR:mRNA complexes + SET => HuR:APRIL:pp32:SET(SETalpha):Nup214(SETbeta):CRM1
Takes place in: nucleoplasm
Where:
  p-T243-TNFSF13: with O-phospho-L-threonine at 243
  HuR:mRNA complexes = any of HuR with Unknown Phosphorylation: mRNA Complex, HuR with phosphoserine221 and phosphoserine158:mRNA Complex, HuR with phosphoserine221 and phosphoserine318:mRNA Complex
  HuR:APRIL:pp32:SET(SETalpha):Nup214(SETbeta):CRM1 = complex of p-T243-TNFSF13, XPO1, ANP32A, NUP214, HuR:mRNA complexes, SET
References, PMID: 19130553, 17178712, 11018049
Next: step 7

7. HuR:mRNA complex translocates from the nucleus to the cytosol
mRNA bound to HuR is exported from the nucleus by a mechanism that requires the shuttle protein APRIL but not pp32. Phosphorylation of APRIL determines its subcellular localization: APRIL phosphorylated at threonine244 is found in both the nucleus and cytoplasm while APRIL that is not phosphorylated at threonine244 is cytoplasmic.
HuR bound to mRNAs in the cytoplasm acts to stabilize the mRNAs by an unknown mechanism.
Equation: HuR:APRIL:pp32:SET(SETalpha):Nup214(SETbeta):CRM1 [nucleoplasm] => p-T243-TNFSF13 [cytosol] + HuR:mRNA Complex [cytosol]
Where:
  HuR:mRNA Complex = any of HuR with Unknown Phosphorylation: mRNA Complex, HuR with phosphoserine221 and phosphoserine158:mRNA Complex, HuR with phosphoserine221 and phosphoserine318:mRNA Complex
References, PMID: 15257295, 19130553, 17178712

Participating genes (10): ANP32A, ELAVL1, ENPP2, GPRC5A, NUP214, PRKCA, PRKCD, SET, TNFSF13, XPO1

These steps make up the pathway: HuR (ELAVL1) binds and stabilizes mRNA
Reactome R-HSA-450520; GO: regulation of mRNA stability (GO:0043488)

Part of: Regulation of mRNA stability by proteins that bind AU-rich elements

HuR (ELAVL1) is a ubiquitous protein that binds AU-rich elements in mRNAs and acts to stabilize the mRNAs. HuR activity is controlled by phosphorylation, with PKC alpha and PCK delta enhancing the ability of HuR to bind and stabilize mRNAs. Binding of mRNAs occurs in the nucleus and HuR then interacts with the CRM1 export pathway to transfer the mRNA to the cytoplasm. The mechanism by which HuR shields the mRNA from degradation is unknown.
HuR also regulates translation of some mRNAs, in some cases repressing translation and in some cases enhancing translation of bound mRNAs by recruiting them to polysomes.
HuR binds and regulates mRNAs encoding Cyclooxygenase-2 (COX2, PTGS2), Cyclin A (CCNA, CCNA2), Cyclin D1 (CCND1), Cyclin B1 (CCNB1), CD83 antigen (CD83), and proto-oncogene c-Fos (FOS).
HuR is a member of a family of proteins that also contains HuD (ELAVL4), HuB (ELAVL2), and HuC (ELAVL3). HuB, HuC, and HuD are specifically expressed in neural tissue.
HuR participates in apoptosis. During lethal stress HuR becomes mostly cytoplasmic and is a target of Caspase-3 and Caspase-7. The cleavage products of HuR in turn promote apoptosis.
References, PMID: 12704645, 14976220, 16391004, 12440953, 17392515, 18285462